Pathway figure: Body fatness and mTOR pathway activation of breast cancer in the Women’s Circle of Health Study
Paper: Body fatness and mTOR pathway activation of breast cancer in the Women’s Circle of Health Study. Ting-Yuan David Cheng, et al. NPJ Breast Cancer. 2020;6:45. PMC7505987, F1

Caption: *Protein expression was assessed using IHC in this study. 4E-BP1 4E-binding protein-1, AKT Protein kinase B, eIF-4E eukaryotic initiation factor-4E, IRS insulin receptor substrate, mTORC1, and mTORC2 mTOR Complex 1 and 2, PI3K phosphoinositide 3-kinases, PRAS40 proline-rich Akt substrate 40 kDa, PTEN phosphatase and tensin homolog, S6K1 S6 kinase-1 (also known as p70S6).
